Reaction: H2O + Angiotensin I <-> Angiotensin II + Ile-Leu (SABIO-RK)
MetaNetX Reaction: MNXR130907

Homo sapiens: chymase (EC 3.4.21.39), CMA1 (P23946). Source: Multiple Determinants for theH igh Substrate Specificity of an Angiotensin II-forming Chymase from the Human Heart (PMID 1918036).
  Angiotensin I + H2O => Ile-Leu + Angiotensin II; tissue heart; rate law Michaelis-Menten; recombinant; pH 8, 37 °C; concentration(unknown compound) 1.08e-10 to 2.165e-09 M, Km(Angiotensin I) 2.6e-05 ± 2e-07 M, concentration(Angiotensin I) 1e-06 to 0.0002 M, kcat/Km(Angiotensin I) 1.1e+06 M^-1 s^-1, kcat 28 ± 0.2 s^-1
  Angiotensin I + H2O => Angiotensin II + Ile-Leu; tissue heart; rate law Michaelis-Menten; recombinant; pH 8, 37 °C; Km(Angiotensin I) 2e-05 ± 3e-06 M, kcat 32 ± 2 s^-1, concentration(unknown compound) 1.08e-10 to 2.165e-09 M, kcat/Km(Angiotensin I) 1.6e+06 M^-1 s^-1, concentration(Angiotensin I) 1e-05 to 0.0007 M